MNXR160815: Phosphatidylinositol-4-phosphate 5-phosphatase (16:0/18:2(9Z,12Z))

Reaction: 1-Phosphatidyl-1D-myo-inositol 4,5-bisphosphate(16:0/18:2(9Z,12Z)) + H2O = 1-Phosphatidyl-1D-myo-inositol 4-phosphate(16:0/18:2(9Z,12Z)) + phosphate
Not balanced or not checked.
Compounds:
- 1-Phosphatidyl-1D-myo-inositol 4,5-bisphosphate(16:0/18:2(9Z,12Z)) (MNXM1093648; biggM:pail45p160182n6)
- H2O (WATER; mnx:WATER), H2O, charge 0, SMILES [H]O[H]
- 1-Phosphatidyl-1D-myo-inositol 4-phosphate(16:0/18:2(9Z,12Z)) (MNXM1093666; biggM:pail4p160182n6)
- phosphate (MNXM9; chebi:43474), HO4P, charge -2, SMILES [H]OP(=O)([O-])[O-]

The same reaction in each source database:
- BiGG PIP5P_PALM_LNA_c (Phosphatidylinositol-4-phosphate 5-phosphatase (16:0/18:2(9Z,12Z))): Phosphate + 1-Phosphatidyl-1D-myo-inositol 4-phosphate(16:0/18:2(9Z,12Z)) = H2O H2O + 1-Phosphatidyl-1D-myo-inositol 4,5-bisphosphate(16:0/18:2(9Z,12Z))
